# Ganglioside GP1c(d18:0)

SwissLipids class SLM:000758563.
Synonyms: N-acetyl-alpha-neuraminosyl-(2->8)-N-acetyl-alpha-neuraminosyl-(2->3)-beta-D-galactosyl-(1->3)-N-acetyl-beta-D-galactosaminyl-(1->4)-[N-acetyl-alpha-neuraminosyl-(2->8)-N-acetyl-alpha-neuraminosyl-(2->8)-N-acetyl-alpha-neuraminosyl-(2->3)]-beta-D-galactosyl-(1->4)-beta-D-glucosyl-(1<->1')-ceramide(d18:0)(5-)
Parent class: Ganglioside GP1c
Formula: C100H161N7O63R
SMILES: [C@]1(O[C@]([C@@H]([C@H](C1)O)NC(C)=O)([C@@H]([C@H](O[C@]2(O[C@]([C@@H]([C@H](C2)O)NC(C)=O)([C@@H]([C@@H](CO)O)O)[H])C(=O)[O-])CO)O)[H])(O[C@H]3[C@H]([C@H](O[C@H]([C@@H]3O)O[C@@H]4[C@H]([C@H](O[C@@H]5[C@H](O[C@]6(O[C@]([C@@H]([C@H](C6)O)NC(C)=O)([C@@H]([C@H](O[C@]7(O[C@]([C@@H]([C@H](C7)O)NC(C)=O)([C@@H]([C@@H](CO)O[C@]8(O[C@]([C@@H]([C@H](C8)O)NC(C)=O)([C@@H]([C@@H](CO)O)O)[H])C(=O)[O-])O)[H])C(=O)[O-])CO)O)[H])C([O-])=O)[C@H]([C@H](O[C@@H]9[C@H](O[C@@H](OC[C@@H]([C@@H](CCCCCCCCCCCCCCC)O)NC(=O)*)[C@@H]([C@H]9O)O)CO)O[C@@H]5CO)O)O[C@H](CO)[C@@H]4O)NC(C)=O)CO)O)C([O-])=O
ChEBI: CHEBI:141693
Lipid structures in the class: 85